# Mutation-inactivated PRKAR1A to ACTH-cortisol signaling pathway
KEGG network element N00322, Homo sapiens
Type: Variant

Definition
(PRKAR1A*+PRKACA) -> (NR5A1,NR4A1,SP1,PBX1,CREB) => (STAR,CYP11B1) -> Cortisol

Steps
(1) (PRKAR1A*+PRKACA) activates (NR5A1,NR4A1,SP1,PBX1,CREB) (NR5A1, NR4A1, SP1, PBX1, CREB3, CREB1, ATF2, ATF6B, CREB3L4, ATF4, CREB3L2, CREB3L3, CREB3L1, CREB5).
(2) (NR5A1,NR4A1,SP1,PBX1,CREB) induces expression of (STAR,CYP11B1).
(3) (STAR,CYP11B1) leads to Cortisol.

Variants
5573v1 (PRKAR1A*)  PRKAR1A mutation

Metabolites
Cortisol (C00735)

Genes
PRKAR1A; protein kinase cAMP-dependent type I regulatory subunit alpha (GeneID 5573)
PRKACA; protein kinase cAMP-activated catalytic subunit alpha (GeneID 5566)
NR5A1; nuclear receptor subfamily 5 group A member 1 (GeneID 2516)
NR4A1; nuclear receptor subfamily 4 group A member 1 (GeneID 3164)
SP1; Sp1 transcription factor (GeneID 6667)
PBX1; PBX homeobox 1 (GeneID 5087)
CREB3; cAMP responsive element binding protein 3 (GeneID 10488)
CREB1; cAMP responsive element binding protein 1 (GeneID 1385)
ATF2; activating transcription factor 2 (GeneID 1386)
ATF6B; activating transcription factor 6 beta (GeneID 1388)
CREB3L4; cAMP responsive element binding protein 3 like 4 (GeneID 148327)
ATF4; activating transcription factor 4 (GeneID 468)
CREB3L2; cAMP responsive element binding protein 3 like 2 (GeneID 64764)
CREB3L3; cAMP responsive element binding protein 3 like 3 (GeneID 84699)
CREB3L1; cAMP responsive element binding protein 3 like 1 (GeneID 90993)
CREB5; cAMP responsive element binding protein 5 (GeneID 9586)
STAR; steroidogenic acute regulatory protein (GeneID 6770)
CYP11B1; cytochrome P450 family 11 subfamily B member 1 (GeneID 1584)

Network maps
Cushing syndrome (nt06360)

Pathways
Cushing syndrome (hsa04934)

Diseases
Cushing syndrome (H01431)
Pigmented micronodular adrenocortical disease (H00260)

References
Bonnet-Serrano F and Bertherat J. Genetics of tumors of the adrenal cortex. Endocr Relat Cancer 25:R131-R152 (2018) doi:10.1530/ERC-17-0361
Lodish M and Stratakis CA. A genetic and molecular update on adrenocortical causes of Cushing syndrome. Nat Rev Endocrinol 12:255-62 (2016) doi:10.1038/nrendo.2016.24
Lacroix A et al. Cushing's syndrome. Lancet 386:913-27 (2015) doi:10.1016/S0140-6736(14)61375-1
Duan K et al. Clinicopathological correlates of adrenal Cushing's syndrome. J Clin Pathol 68:175-86 (2015) doi:10.1136/jclinpath-2014-202612
